DLAT+DLD+PDHA1+PDHA2+PDHB+PDHX
Organism: Homo sapiens
Identifier: complex of O00330_P08559_P09622_P10515_P11177_P29803

Regulation collected from pathway and interaction resources:
PDK1 ([Pyruvate dehydrogenase (acetyl-transferring)] kinase isozyme 1, mitochondrial) inhibits DLAT+DLD+PDHA1+PDHA2+PDHB+PDHX [SIGNOR; PMID 16517405]
RIPK3 (Receptor-interacting serine/threonine-protein kinase 3) activates DLAT+DLD+PDHA1+PDHA2+PDHB+PDHX [SIGNOR; PMID 29358703]

Intercellular roles and location: intracellular